# CsoR regulon

Organism: Bacillus cereus ATCC 14579
Source: RegPrecise 3
Regulator type: Transcription factor
Regulation mode: repressor
Size: 2 genes in 2 operons
Method: comparative genomics reconstruction; positions are relative to the first gene's start codon

Regulated operons:
- copA. Site: ATACCTCATAAGGGTAT at -32 (score 5.6). Genes: copA (BC3730): Copper-translocating P-type ATPase (EC 3.6.3.4).
- copZ. Site: TTACCTTAGGGGGGTAT at -71 (score 5.1). Genes: copZ (BC3731): Copper insertion chaperone and transporter component.

Biological process: Copper resistance
Effector: Copper ion, (Cu+)
Regulator family: CsoR
Regulator locus tag: BC3732
Regulog: CsoR - Bacillales
